Candidate Homo sapiens genes, from OCR of the figure and alias matching: RIPK1, RIPK3, MLKL, ZBP1
Candidate Mus musculus genes, from OCR of the figure and alias matching: Ripk1, Tlr4, Tlr3, Ripk3, Mlkl, Zbp1

Caption: The necroptosis signaling pathway. Simplified schematic representation of the necroptosis signaling pathway upon stimulation of the TNFR, TRF3/4 and infection by poxviruses. All of these necroptosis-inducing signals converge on the kinase RIPK3, which is activated through the homotypic interaction with RIPK1 or other RHIM-containing proteins, such as TRIF and DAI. When the activity of caspase-8 is inhibited, binding of TNF to TNFR1 leads to the phosphorylation and activation of RIPK1 that binds to RIPK3 through their RHIM domains to form a protein complex (necrosome). Activated RIPK3 recruits MLKL that oligomerizes and translocates to the plasma membrane to cause necroptosis. In TLR3- and TLR4-induced necroptosis, TRIF is required for the activation of RIPK3. ZBP1 is required for the activation of RIPK3 in response to the presence of Z-form nucleic acids. In VACV-infected cells, the poxviral E3 protein binds to VACV-induced Z-form nucleic acid, preventing RIPK3-induced necroptosis. TNFR, tumor necrosis factor receptor; TLR 3/4, toll-like receptor; TRIF, TIR-domain-containing adaptor-inducing IFN β; RIP, receptor-interacting protein kinase; ZBP1, Z-DNA binding protein; MLKL, mixed-lineage kinase domain like.
Paper: Convergent Loss of the Necroptosis Pathway in Disparate Mammalian Lineages Shapes Viruses Countermeasures. Ana Águeda-Pinto, et al. Front Immunol. 2021;12:747737. PMC8445033, F1
Pathway figure: Convergent Loss of the Necroptosis Pathway in Disparate Mammalian Lineages Shapes Viruses Countermeasures
